EC 3.2.2.22: rRNA N-glycosylase (BRENDA) (part 5 of 11)
Reaction: hydrolysis of the N-glycosylic bond at A-4324 in 28S rRNA from rat ribosomes
Application in Saponaria officinalis: medicine (saporin acts as immunotoxin) [Stirpe 2004]; analysis (electrochemiluminescence-based detection of RNA N-glycosidase activities with a limit of detection of 0.1 ng/ml of ricin) [Keener 2006]; medicine (major histocompatibility complex class I tetramers H2-Db assembled using streptavidin conjugated to the ribosome-inactivating protein saporin. These tetramers inhibit ribosome activity in vitro, retain the T-cell receptor-binding specificity of their nontoxic counterparts, and are internalized by 100% of target cells, leading to cell death in 72 hours. Cytotoxicity is dependent on the tetramer dose and avidity for the T cell) [Hess 2007]; medicine (construction of chimeric toxin composed of saporin, a cleavable adapter, and human epidermic growth factor. Presence of the saponins saponinum album or quillajasaponin enhances cytotoxicity of the construct more than 1000fold and decreases IC50 values from 2.4 nM in absence of saponin to 0.18 pM in presence of saponinum album. Quillajasaponin enhances the cytotoxicity both on control cells lacking epidermal growth factor receptor and on target cells, while saponinum album is target cell receptor specific) [Bachran 2006]; medicine (treatment with dimethylsulfoxide and lipopolyamine administration both generate substantial cellular sensitization to ricin and a chemical conjugate of urokinase plasminogen activator and saporin used as anticancer toxin. Major site for the dimethylsulfoxide-facilitated entry of saporin into the cytosol is an endosomal trafficking step preceeding cargo delivery to the late endosome. Senitization effects are specific for saporin and suggest a translocation of saporin via endosomal disruption) [Geden 2007]; medicine (coupling of an anti-CD38 monoclonal antibody to saporin-S6 and treatment of selected human CD38+ cell ines and CD38+ neoplastic cells from a NonHodgkin Lymphoma patient. In HBL6, Raji and L540 cells protein synthesis is completely inhibited by the conjugate at 100 pM. CD38+ cells from the patient wee completely eliminated after treatment at 10 nM while CFU-c rescue by bone marrow precursors was maintained) [Bolognesi 2006]; pharmacology (enables easy immunotoxin creation by coupling target antigen to artificial cysteine residue at non-enzyme-interfering C-terminus of toxin in a predictive way) [Guenhan 2008]; biotechnology (saporin is fused to ubiquitin to allow a rapid degradation of the toxin via the ubiquitin-proteasome system in non-target cells. Saporin is the preferred toxin for constructing anti-neuronal immunotoxins and neuropeptide-toxin conjugates. The saporin gene is also used as a tool for suicide gene therapy) [Giansanti 2010]
Application in Saponaria officinalis: biotechnology (saporin conjugated to oxytocin is an effective neurotoxin for in vivo elimination of cells that express oxytocin receptors and is potentially useful to analyze central nervous system mechanisms that involve the action of oxytocin on food intake and other physiological processes) [Baskin 2010]; analysis (simple and cost effective N-glycosidase assay based on the direct determination of the released adenine by thin-layer chromatography and TLC-densitometry. An adenine based single stranded oligonucleotide is used as substrate. The released adenine is quantified on silica glass plates by UV absorbance at 260 nm) [Weng 2018]
Names used in Saponaria officinalis: saporin-L1 [Barbieri 1996, Sturm 2009b, Ho 2009]; saporin-6 [Barbieri 2000, Bagga 2003]; saporin-S6 [Peumans 2001, Hartley 2004, Polito 2004, Sturm 2009b]; saporin [Hartley 2004, Poma 2005, Stirpe 2004, Weng 2009, Giansanti 2010, Baskin 2010, Marshall 2011, Weng 2018]; type I ribosome-inactivating protein [Hartley 2004, Poma 2005, Stirpe 2004, Gasperi-Campani 2005, Weng 2009, Marshall 2011]; type I RIP [Hartley 2004, Gasperi-Campani 2005]; the enzyme belongs to the class of polynucleotide:adenosine glycosidases, PNAG [Poma 2005]; type 1 RIP [Stirpe 2004]; saporin 6 [Gasperi-Campani 2005]; single-chain ribosome-inactivating protein [Gasperi-Campani 2005]; saporin-6 (isoform with highest catalytic and cytotoxic activity) [Sikriwal 2008]; saporin S-6 [Bertholdo-Vargas 2009]; saporin (saporin-3 with cysteine 255 mutation at C-terminus) [Guenhan 2008]; ribosome inactivating protein [Sturm 2009b, Giansanti 2010]; RIP [Sturm 2009b, Ho 2009, Arfilli 2010, Giansanti 2010, Marshall 2011]; rRNA N-glycosidase [Weng 2009]; ribosome-inactivating protein [Ho 2009, Arfilli 2010]; SAP [Ho 2009]; saporin S6 [Arfilli 2010]

Protein in Escherichia coli: C600(H19J), shiga-like toxin I [Brigotti 1997]; studied in [Hartley 2004, Fraser 2006, Jandhyala 2008, Melchior 2010, Jandhyala 2010, Rasooly 2010, Quiros 2015, Harris 2012, Lo 2013]; shiga-like toxin I [McCluskey 2008]; stx2d2A (Q8KTU8) (Shiga toxin 2A subunit; STEC (Shiga toxin producing Escherichia coli) isolates from cows, meat, human) [Zheng 2008]; O157:H7 containing Shiga toxins type 1 and 2 (Stx1, Stx2), strains RM1697 (Stx1 + Stx2 producing O157 strain), RM4876 (non-Stx-producing o157 strain), RM5034 (non-pathogenic strain) [Quinones 2009]; transfected Ramos cell cultures [Waelchli 2009]; EHEC - enterohemorrhagic Escherichia coli [Shimizu 2009]; a Shiga toxin-producing strain [Jeong 2010]; Shiga-toxin producing strains [Landoni 2010]; ATCC43895 [Di 2011]
Natural substrates and products in Escherichia coli: rRNA + H2O -> ? [Brigotti 1997, Quiros 2015, Harris 2012, Lo 2013]; pentameric B subunit binds to its cell surface receptor Gb3 for toxin internalization, and the A subunit follows intracellular retrograde transport to the cytosol where its RNA N-glycosidase activity shuts down the protein synthesis, and leads to cell death [Jeong 2010]
Substrates and products in Escherichia coli: releases adenine from highly purified Artemia salina ribosomes [Brigotti 1997]; DNA + H2O -> ? (primarily DNA substrate, polynucleotide:adenosine glycosidase activity) [Hartley 2004]; naked rRNA + H2O -> ? (primarily DNA substrate, polynucleotide:adenosine glycosidase activity) [Hartley 2004]; polyA + H2O -> ? (primarily DNA substrate, polynucleotide:adenosine glycosidase activity) [Hartley 2004]; adenosine + H2O -> adenine + D-ribose (product: holoenzyme is active against small substrates) [Fraser 2006]; substrate is 28S rRNA from RAW264.7 cells. RIPs remove a specific adenine from rRNA. Development of an assay method involving reverse transcriptase, evaluation, detailed overview [Melchior 2010]; 28S rRNA + H2O -> ? [Jandhyala 2010]; 25S rRNA + H2O -> ? (depurination) [Di 2011]
Cofactors in Escherichia coli: SLT-I ans its A subunit are cofactor-independent [Brigotti 1997]
Activators (+) in Escherichia coli: inflammatory mediators such as bacterial lipopolysaccharide and polymorphonuclear neutrophils contribute to hemolytic-uremic syndrome pathophysiology by potentiating Stx effects in human astrocytes. Inhibition of NF-kappaB or blockade of TNF-alpha activity abrogates effects mediated by Stx1 in lipopolysaccharide-sensitized astrocytes [Landoni 2010]
Inhibitors (-) in Escherichia coli: 7-[3-fluoro-4-aminophenyl-(4-(2-pyridin-2-yl-5,6-dihydro-4H-pyrrolo[1,2-]pyrazol-3-yl))]-quinoline, i.e. DHP-2, a zipper sterile-alpha-motif kinase-specific inhibitor, blocks the SAP kinase activation induced by ricin or Shiga toxin, but is not inhibitory to the toxins [Jandhyala 2008]; KEESEESDDDMGFGLFD (peptide corresponding to the C-terminal 17 amino acids of human ribosomal proteins P1 and P2, inhibits the ribosome-inactivating function of A1 chain of shiga-like toxin 1) [McCluskey 2008]; grape pomace extract (i.e. grape skin extract, dilutions of 0.5 mg/ml extract, 200fold greater EC50 (50% effective concentration)) [Quinones 2009]; grape seed extract (dilutions of 0.5 mg/ml extract, 6700fold greater EC50(50% effective concentration)) [Quinones 2009]; red wine concentrate (dilutions of 1 mg/ml) and caffeic acid (dilutions of 0.5 mg/ml) without inhibitory function in the assay [Quinones 2009]; ability of 19 Stx2 A subunit-specific human monoclonal antibodies to neutralize the RNA N-glycosidase activity, and the correlation of this neutralizing activity with protection of HeLa cells and mice against Stx2-induced death, overview [Jeong 2010]; the inhibition of Shiga toxin 2 by apple juice is reversible [Rasooly 2010]
KM in Escherichia coli: 0.00084 mM for rRNA (pH 7.4, 28°C, Artemia salina ribosomes, untreated holotoxin) [Brigotti 1997]; 0.00091 mM for rRNA (pH 7.4, 28°C, Artemia salina ribosomes, untreated A subunit) [Brigotti 1997]; 0.00096 mM for rRNA (pH 7.4, 28°C, Artemia salina ribosomes, A subunit treated with urea and dithiothreitol) [Brigotti 1997]; 0.00098 mM for rRNA (pH 7.4, 28°C, Artemia salina ribosomes, holotoxin treated with trypsin, urea and dithiothreitol) [Brigotti 1997]; 0.00137 mM for rRNA (pH 7.4, 28°C, Artemia salina ribosomes, A subunit treated with trypsin, urea and dithiothreitol) [Brigotti 1997]
kcat in Escherichia coli: 0.01 s-1 for rRNA (pH 7.4, 28°C, Artemia salina ribosomes, untreated holotoxin) [Brigotti 1997]; 0.0933 s-1 for rRNA (pH 7.4, 28°C, Artemia salina ribosomes, untreated A subunit) [Brigotti 1997]; 10.7 s-1 for rRNA (pH 7.4, 28°C, Artemia salina ribosomes, A subunit treated with trypsin, urea and dithiothreitol) [Brigotti 1997]; 11.6 s-1 for rRNA (pH 7.4, 28°C, Artemia salina ribosomes, A subunit treated with urea and dithiothreitol) [Brigotti 1997]; 12.8 s-1 for rRNA (pH 7.4, 28°C, Artemia salina ribosomes, holotoxin treated with trypsin, urea and dithiothreitol) [Brigotti 1997]
Specific activity in Escherichia coli: about 90% retained protein synthesis activity in assay cells and about 70% fluorescence by 0.001 ng/ml Stx2, about 50% activity and fluorescence by 0.1 ng/ml Stx2, about 30% activity and fluorescence by 100 ng/ml Stx2, Shiga toxin type 1 and 2 producing cell culture of strain RM1697 has similar dose-response curve as Stx2 [Quinones 2009]
Function in Escherichia coli: malfunction (infection with Shiga toxin-producing Escherichia coli is the most significant cause of hemolytic uremic syndrome in humans, the leading cause of acute renal failure in children) [Jeong 2010]; malfunction (hemolytic-uremic syndrome is generally caused by Shiga toxin-producing Escherichia coli. Endothelial dysfunction mediated by Stx is a central aspect in hemolytic-uremic syndrome development. Inflammatory mediators such as bacterial lipopolysaccharide and polymorphonuclear neutrophils contribute to HUS pathophysiology by potentiating Stx effects, pathology, overview) [Landoni 2010]; physiological function (Shiga toxins (Stx) expressed in the intestinal lumen during infection with Shiga-toxigenic Escherichia coli must translocate across the epithelium and enter the systemic circulation to cause systemic (pathological) effects, including hemolytic uremic syndrome. Even though Stxs are potent protein synthesis inhibitors, both isoforms Stx1 and Stx2 have been shown to upregulate interleukin-8 protein expression in intestinal epithelial cells via the ribotoxic stress response, a signal transduction event resulting from specific damage to the 28S rRNA that causes activation of host stress-activated protein kinases. Stx1 and Stx2 are also capable of inducing MAPK activation in vitro) [Jandhyala 2010]; physiological function (the enzyme inhibits translation by removing an adenine from the highly conserved alha-sarcin ricin loop of the large rRNA) [Di 2011]; physiological function (Shiga toxin produced by enterohemorrhagic Escherichia coli causes diarrhea-associated hemolytic-uremic syndrome) [Lo 2013]
Expression in Escherichia coli: up-regulated (stx2 mRNA expression in culture media containing 2% salt is greatly increased compared to other salt concentrations) [Harris 2012]
Localisation in Escherichia coli: extracellular (the toxin is secreted) [Hartley 2004]; extracellular (Stx2) [Shimizu 2009]; periplasm (Stx1) [Shimizu 2009]; membrane [Di 2011]
Source tissue in Escherichia coli: commercial preparation [Melchior 2010]; Stx1 binding and internalization in L929 human host cells, and cytotoxicity, overview [Landoni 2010]
Post-translational modification in Escherichia coli: phosphorylation of clathrin heavy chain, mediated by tyrosine kinase Syk activity after binding to its cell receptor Gb3 [Waelchli 2009]
Variants in Escherichia coli: elastase increases cytotoxicity of Shiga toxin type 2 by cleaving 2 amino acids of toxin subunit A rendering it more toxic [Zheng 2008]; P1130 and stx1 deletion mutants of CVM9322, CVM9557, and CVM9584 show 13-30-fold increased Vero cell cytotoxicities after treatment with porcine pancreatic elastase [Zheng 2008]; Y1477F (binding site for tyrosine kinase Syk at clathrin chain) [Waelchli 2009]; Stx2 remains in the bacterial cell when phage lysis genes of Stx2-encoding phage are deleted [Shimizu 2009]; S31N (location within Stx 2 B subunit, mutation prevents extracellular release of enzyme) [Shimizu 2009]; E167K (the mutation reduces the toxicity of Shiga toxins 1 and 2) [Di 2011]; E167K/R176K (the mutations reduce the toxicity of Shiga toxins 1 and 2) [Di 2011]; N75A (the mutation reduces the toxicity of Shiga toxins 1 and 2) [Di 2011]; R170A (ribosomes are depurinated at 53% and 65% of the wild type in yeast expressing Stx1A-R170A and Stx2A-R170A, respectively) [Di 2011]; R170A (the mutation reduces the toxicity of Shiga toxins 1 and 2) [Di 2011]; R176K (the mutation reduces the toxicity of Shiga toxins 1 and 2) [Di 2011]; Y77A (the mutation reduces the toxicity of Shiga toxins 1 and 2) [Di 2011]
Subunits in Escherichia coli: structure comparison and analysis [Hartley 2004]; the A1 chain of shiga-like toxin 1 binds to the human ribosomal proteins P0, P1, and P2. Removal of the C-terminal 17 amino acids of either protein P1 or P2 abolishes the interaction, whereas P0 still binds to the A1 domain even without its C-terminus [McCluskey 2008]; pentamer (one of two Stx liberated by Stx-producing Escherichia coli is composed of an A subunit monomer and a B subunit pentamer) [Jeong 2010]; x * 27000, SDS-PAGE [Rasooly 2010]; x * 32500, mature enzyme, SDS-PAGE [Di 2011]; x * 35000, precursor, SDS-PAGE [Di 2011]; x * 28000, subunit A1, SDS-PAGE [Lo 2013]
Molecular weight in Escherichia coli: 27000 Da (x * 27000, SDS-PAGE) [Rasooly 2010]; 32500 Da (x * 32500, mature enzyme, SDS-PAGE) [Di 2011]; 35000 Da (x * 35000, precursor, SDS-PAGE) [Di 2011]; 28000 Da (x * 28000, subunit A1, SDS-PAGE) [Lo 2013]
pH optimum in Escherichia coli: 5 (assay at) [Melchior 2010]
pH range in Escherichia coli: 4.3-5.3 (narrow activity range, profile, overview) [Melchior 2010]
Temperature optimum in Escherichia coli: 55 °C (assay at) [Melchior 2010]
Thermal stability in Escherichia coli: 63-100 °C (pasteurization of apple juice used to inactivate Escherichia coli strain O157:H7 has no effect on Shiga toxin 2, the enzyme is not inactivated on exposure to heat programs (63°C for 30 min, 72°C for 15 s, 89°C for 1 s) commonly used to pasteurize apple juice, but loses all activity when exposed to 100°C for 5 min) [Rasooly 2010]
Crystal structure in Escherichia coli: in presence of adenosine and adenine, resolution to 1.8 A. Adenine is positioned in the active site, adenosine is cleaved [Fraser 2006]
Cloning in Escherichia coli: Escherichia coli BL21 and TKB1 [Waelchli 2009]; expressed in Saccharomyces cerevisiae strain W303 [Di 2011]
Purification in Escherichia coli: sonicated, cleared lysate of cell culture in 20 mM Tris buffer, pH 8.0 with 100 mM NaCl, 1 mM Na-vanadate and protease inhibitors (GST-buffer), incubated with glutathione-Sepharose beads, transferred to column, washed with 0.1 M Tris buffer, pH 7.8 with 0.5 M NaCl, with GST-buffer containing 0.35% Triton X-100, and GST-buffer alone [Waelchli 2009]
Application in Escherichia coli: diagnostics (identification of highly toxic Escherichia coli variants in humans, animals, and food by using primer homologous to the elastase recognition site of Stx2dact or other variants) [Zheng 2008]; diagnostics (identification of toxin with Vero-2dEGFP assay, threshold for toxin detection 10 picog/ml, and identification of toxin inhibitors, 10% glycerol enhances fluorescence signal) [Quinones 2009]
Names used in Escherichia coli: shiga-like toxin I [Brigotti 1997]; SLT-I [Brigotti 1997]; SLT-II [Brigotti 1997]; SLT-IIv [Brigotti 1997]; PGase [Hartley 2004]; polynucleotide:adenosine glycosidase [Hartley 2004]; shiga-like toxin [Hartley 2004]; type II ribosome-inactivating protein [Hartley 2004]; Shiga toxin (variant Stx2dact (mucus-activatable Shiga toxin type 2), elastase cleaves 2 amino acids of toxin subunit A rendering it more toxic) [Zheng 2008]; Shiga toxin type 2 [Zheng 2008, Quinones 2009]; Stx2 [Zheng 2008, Quinones 2009, Jeong 2010, Jandhyala 2010, Rasooly 2010, Harris 2012]; Stx2dact (variant of Shiga toxin type 2) [Zheng 2008]; Shiga toxin [Quinones 2009, Waelchli 2009, Melchior 2010, Quiros 2015]; Shiga toxin type 1 [Quinones 2009]; Stx1 [Quinones 2009, Landoni 2010]; Stx [Waelchli 2009, Quiros 2015]; Stx1 (Shiga toxin 1) [Shimizu 2009]; Stx2 (Shiga toxin 2) [Shimizu 2009]; Shiga toxin-1 [Melchior 2010, Lo 2013]; RNA N-glycosidase [Jeong 2010]; RNA-NGA [Jeong 2010]; Shiga toxin 2 [Jeong 2010, Jandhyala 2010, Rasooly 2010, Harris 2012]; Shiga toxin 1 [Landoni 2010]; Stx type 1 [Landoni 2010]; ribosome inactivating protein [Jandhyala 2010, Di 2011]; RIP [Jandhyala 2010, Di 2011, Harris 2012]; Shiga toxin 1 subunit A [Di 2011]; Shiga toxin 2 subunit A [Di 2011]; Stx1A [Di 2011]; Stx2A [Di 2011]; ribosome-inactivating protein [Harris 2012]; Stx-1 [Lo 2013]

Protein in Phytolacca americana: pokeweed, enzyme forms: PAP, PAP II, PAP-S [Endo 1988c, Barbieri 2000, Peumans 2001]; PAP-S (P93444), PAP2 (Q40772), Q53YN2, Q8RYA4 (PAP-S (P93444): pokeweed; PAP2 (Q40772): pokeweed; Q53YN2: pokeweed; Q8RYA4: pokeweed) [Zhao 2004]; PAP1 (P10297) (pokeweed) [Parikh 2005]; pokeweed [Hartley 2004, Uckun 2005, Picard 2005, Wang 2006c, Baldwin 2009, Nagasawa 2008]; studied in [Stirpe 2004, Baykal 2007, Mansouri 2006, Bertholdo-Vargas 2009, Stirpe 2013]; PAP1 (P10297) (isoform pokeweed antiviral protein, i.e. PAP) [Ayub 2008]; isoform pokeweed antiviral protein, i.e. PAP [Roday 2007]
Reaction and mechanism in Phytolacca americana: A4324 in 28S rRNA + H2O = deadenylated 28S rRNA + adenine (N70 of PAP is required for depurination catalytic activity, N70 facilitates depurination in trans) [Parikh 2005]; A4324 in 28S rRNA + H2O = deadenylated 28S rRNA + adenine (anti-viral mechanism of type 1 RIP pokeweed anti-viral protein PAP) [Picard 2005]; A4324 in 28S rRNA + H2O = deadenylated 28S rRNA + adenine (catalytic mechanism) [Stirpe 2004]
Natural substrates and products in Phytolacca americana: rRNA + H2O -> ? [Endo 1988c, Barbieri 2000, Peumans 2001, Stirpe 2013]; rRNA + H2O -> ? (PAP causes translation arrest and is cytotoxic in targeted cells) [Parikh 2005]; anti-viral activity of PAP in CBA mice infected with lymphocytic choriomeningitis virus, LCMV strain WE54, inoculated by intracerebral injections, overview, anti-viral activity against HIV-1 in human peripheral blood mononuclear cells infected with strain HIV-1 HLTVIIIB, IC50p24 is 14 nM [Uckun 2005]; brome mosaic virus RNA + H2O -> ? (depurination of the viral RNA, anti-viral activity of PAP by inhibition of accumulation of viral RNA and viral proliferation in barley protoplasts, overview) [Picard 2005]; RNA + H2O -> ? (the enzyme is active on viral RNA, e.g. from Human immunodeficiency virus-1 and Brome mosaic virus, RNA accession mechanism via interaction with translation initiation factors 4G and iso4G, overview) [Wang 2006c]; rRNA + H2O -> ? (depurination of the sarcin-ricin loop of eukaryotic large rRNA) [Wang 2006c]; PAP shows high antiviral activity against both plant and animal viruses, mechanism study, viral particles are not attacked directly, the ribosome inactivation is not essential for antiviral effectivity, PAP acts as immunotoxin, overview [Stirpe 2004]; removal of adenine from rRNA, inactivating ribosomal function in translation [Baldwin 2009]; depurination of rRNA, N-glycosidase activity, oxidative and genotoxic action on butterfly third instar larvae Anticarsia gemmatalis (soybean caterpillar) and Spodoptera frugiperda (fall armyworm) of the lepidopteran family Noctuidae [Bertholdo-Vargas 2009]; PAP shows RNA N-glycosidase activity towards eukaryotic and prokaryotic ribosomes, karasurin-A only towards eukaryotic ribosomes, removal of specific adenine from alpha-sarcin/ricin loop of the large rRNA, substrate specificity (eukaryotic/prokaryotic) determined by C-terminus residues 209-225 [Nagasawa 2008]
Substrates and products in Phytolacca americana: rRNA + H2O -> ? (rat liver 28 S rRNA) [Endo 1988c]; supercoiled double-stranded DNA + H2O -> nicked and linear forms of DNA (highly purified enzymes depurinate extensively pBR322 circular, supercoiled DNA at neutral pH and exhibit neither DNase nor DNA glycosylase activities, DNA modifications other than depurination may be attributed to contamination with nucleases, gelonin, momordin I, PAP-S, and saporin-S6 do not cleave DNA strands, the only base released is adenine, it may be concluded that polynucleotide:adenosine glycosidase is the enzymatic activity on DNA of these, and possibly all, ribosome-inactivating proteins) [Barbieri 2000]; rRNA + H2O -> ? (removes G4323 from rabbit reticulocyte, tobacco and yeast ribosomes) [Peumans 2001]; supercoiled double-stranded DNA + H2O -> nicked and linear forms of DNA [Peumans 2001]; large RNA + H2O -> ? (removal of a single adenine) [Zhao 2004]; rRNA + H2O -> ? (pokeweed antiviral protein binds to ribosomes and depurinates a specific adenine in the highly conserved alpha-sarcin/ricin loop of the large subunit rRNA) [Parikh 2005]; the enzyme shows polynucleotide:adenosine glycosidase, PAGase, activity [Hartley 2004]; anti-viral activity of PAP in vitro against lymphocytic choriomeningitis virus, LCMV, and against HIV-1 [Uckun 2005]; brome mosaic virus RNA + H2O -> ? (depurination of the viral RNA) [Picard 2005]; rRNA + H2O -> ? (depurination of rRNA in barley ribosomes) [Picard 2005]; the enzyme interacts with translation initiation factors 4G and iso4G, binding and interaction study with wild-type and mutant factors, overview, PAP binds to thr m7G cap structure [Wang 2006c]; RNA + H2O -> ? (the enzyme is active on viral RNA, e.g. from Human immunodeficiency virus-1 and Brome mosaic virus) [Wang 2006c]; PAP does not show rRNA depurination activity [Stirpe 2004]; 28Sdelta rRNA + H2O -> ? (product: depurination of the A51 residue of Trypanosoma cruzi 28Sdelta rRNA, the C-terminal end of ribosomal P proteins is not required for full activity) [Ayub 2008]; 8-vinyl-2'-deoxyadenosine containing 10-mer stem-tetraloop RNA + H2O -> 8-vinyladenine + ? (product: slow) [Roday 2007]; 25S rNA + H2O -> ? (product: enzyme depurinates the sarcin/ricin loop when the A-site of the ribosomal peptidyl-transferase center is unoccupied) [Mansouri 2006]; 2'-anthraniloyl 7-methylguanosine triphosphate + H2O -> ? (depurination downstream of cap structure, 2.4-fold enhanced binding to m7GTP upon the addition of translation initiation factor G4 (elFiso4G)) [Baldwin 2009]
Substrates and products in Phytolacca americana: rRNA + H2O -> ? (a total of 20 and 40 microg of ribosome inactivating protein on 1 square cm discs of Physeolus vulgaris leaves, monitoring of weight gain (day 4 and 10), survival rate, DNA lesions, and oxidative status as catalase and superoxide dismutase activities and lipidic peroxidation in third instar butterfly larvae of Noctuidae Anticarsia gemmatalis and Spodoptera frugiperda) [Bertholdo-Vargas 2009]; RNA + H2O -> ? (ribosomes from rat liver (eukaryotic) and Escherichia coli JM109 (prokaryotic), 37°C, 25 mM Tris-HCl buffer, pH 7.6 with 50 mM KCl and 5 mM MgCl2) [Nagasawa 2008]
Metals and ions in Phytolacca americana: Mg2+ [Picard 2005]
Inhibitors (-) in Phytolacca americana: puromycin (prior incubation of ribosomes with puromycin inhibits both the binding and depurination by the enzyme) [Mansouri 2006]
Specific activity in Phytolacca americana: PAP-S: increase in cells that show DNA damage in both species, reduced weight gain of Spodoptera frugiperda (not Anticarsia gemmatalis) on day 4 with 40 microg, increased weight gain with 20 microg in Spodoptera frugiperda, not significant increase in weight gain in Anticarsia gemmatalis fed with 40 microg, reduced weight in Anticarsia gemmatalis and Spodoptera frugiperda at day 10 with 40 microg, 57.1% mortality in Anticarsia gemmatalis, in Anticarsia gemmatalis 30-40% reduced level of lipid peroxidation with 40 microg, in Spodoptera frugiperda superoxide dismutase inhibition to 20% and catalase activity increase with 40 microg [Bertholdo-Vargas 2009]

References:
[Endo 1988c] Endo, Y.; Tsurugi, K.; Lambert, J.M. The site of action of six different ribosome-inactivating proteins from plants on eukaryotic ribosomes: the RNA N-glycosidase activity of the proteins (1988), Biochem. Biophys. Res. Commun., 150, 1032-1036.
[Barbieri 1996] Barbieri, L.; Valbonesi, P.; Gorini, P.; Pession, A.; Stirpe, F. Polynucleotide: adenosine glycosidase activity of saporin-L1: effect on DNA, RNA and poly(A) (1996), Biochem. J., 319, 507-513.
[Brigotti 1997] Brigotti, M.; Carnicelli, D.; Alvergna, P.; Mazzaracchio, R.; Sperti, S.; Montanaro, L. The RNA-N-glycosidase activity of Shiga-like toxin I: kinetic parameters of the native and activated toxin (1997), Toxicon, 35, 1431-1437.
[Barbieri 2000] Barbieri, L.; Valbonesi, P.; Righi, F.; Zuccheri, G.; Monti, F.; Gorini, P.; Samori, B.; Stirpe, F. Polynucleotide:Adenosine glycosidase is the sole activity of ribosome-inactivating proteins on DNA (2000), J. Biochem., 128, 883-889.
[Peumans 2001] Peumans, W.J.; Hao, Q.; Van Damme, E.J. Ribosome-inactivating proteins from plants: more than RNA N-glycosidases? (2001), FASEB J., 15, 1493-1506.
[Bagga 2003] Bagga, S.; Seth, D.; Batra, J.K. The cytotoxic activity of ribosome-inactivating protein saporin-6 is attributed to its rRNA N-glycosidase and internucleosomal DNA fragmentation activities (2003), J. Biol. Chem., 278, 4813-4820.
[Zhao 2004] Zhao, Y.; Wang, X.; Zhou, G.; Li, H. A pokeweed antiviral protein gene in roots of Phytolacca americana (2004), Acta Virol., 48, 131-132.
[Parikh 2005] Parikh, B.A.; Baykal, U.; Di, R.; Tumer, N.E. Evidence for retro-translocation of pokeweed antiviral protein from endoplasmic reticulum into cytosol and separation of its activity on ribosomes from its activity on capped RNA (2005), Biochemistry, 44, 2478-2490.
[Hartley 2004] Hartley, M.R.; Lord, J.M. Cytotoxic ribosome-inactivating lectins from plants (2004), Biochim. Biophys. Acta, 1701, 1-14.
[Uckun 2005] Uckun, F.M.; Rustamova, L.; Vassilev, A.O.; Tibbles, H.E.; Petkevich, A.S. CNS activity of pokeweed anti-viral protein (PAP) in mice infected with lymphocytic choriomeningitis virus (LCMV) (2005), BMC Infect. Dis., 5, 9.
[Picard 2005] Picard, D.; Kao, C.C.; Hudak, K.A. Pokeweed antiviral protein inhibits brome mosaic virus replication in plant cells (2005), J. Biol. Chem., 280, 20069-20075.
[Poma 2005] Poma, A.; Spano, L.; Pittaluga, E.; Tucci, A.; Palladino, L.; Limongi, T. Interactions between saporin, a ribosome-inactivating protein, and DNA: a study by atomic force microscopy (2005), J. Microsc., 217, 69-74.
[Polito 2004] Polito, L.; Bolognesi, A.; Tazzari, P.L.; Farini, V.; Lubelli, C.; Zinzani, P.L.; Ricci, F.; Stirpe, F. The conjugate Rituximab/saporin-S6 completely inhibits clonogenic growth of CD20-expressing cells and produces a synergistic toxic effect with Fludarabine (2004), Leukemia, 18, 1215-1222.
[Wang 2006c] Wang, M.; Hudak, K.A. A novel interaction of pokeweed antiviral protein with translation initiation factors 4G and iso4G: a potential indirect mechanism to access viral RNAs (2006), Nucleic Acids Res., 34, 1174-1181.
[Stirpe 2004] Stirpe, F. Ribosome-inactivating proteins (2004), Toxicon, 44, 371-383.
[Gasperi-Campani 2005] Gasperi-Campani, A.; Brognara, I.; Baiocchi, D.; Roncuzzi, L. Mitochondrial DNA D-loop as a new target of saporin 6 nuclease activity (2005), Toxicon, 45, 475-480.
[Fraser 2006] Fraser, M.E.; Cherney, M.M.; Marcato, P.; Mulvey, G.L.; Armstrong, G.D.; James, M.N. Binding of adenine to Stx2, the protein toxin from Escherichia coli O157:H7 (2006), Acta Crystallogr. Sect. F, 62, 627-630.
[Keener 2006] Keener, W.K.; Rivera, V.R.; Young, C.C.; Poli, M.A. An activity-dependent assay for ricin and related RNA N-glycosidases based on electrochemiluminescence (2006), Anal. Biochem., 357, 200-207.
[Ayub 2008] Ayub, M.J.; Smulski, C.R.; Ma, K.W.; Levin, M.J.; Shaw, P.C.; Wong, K.B. The C-terminal end of P proteins mediates ribosome inactivation by trichosanthin but does not affect the pokeweed antiviral protein activity (2008), Biochem. Biophys. Res. Commun., 369, 314-319.
[Roday 2007] Roday, S.; Saen-oon, S.; Schramm, V.L. Vinyldeoxyadenosine in a sarcin-ricin RNA loop and its binding to ricin toxin A-chain (2007), Biochemistry, 46, 6169-6182.
[Hess 2007] Hess, P.R.; Barnes, C.; Woolard, M.D.; Johnson, M.D.; Cullen, J.M.; Collins, E.J.; Frelinger, J.A. Selective deletion of antigen-specific CD8+ T cells by MHC class I tetramers coupled to the type I ribosome-inactivating protein saporin (2007), Blood, 109, 3300-3307.
[Jandhyala 2008] Jandhyala, D.M.; Ahluwalia, A.; Obrig, T.; Thorpe, C.M. ZAK: a MAP3Kinase that transduces Shiga toxin and ricin induced proinflammatory cytokine expression (2008), Cell. Microbiol., 10, 1468-1477.
[Bachran 2006] Bachran, C.; Sutherland, M.; Heisler, I.; Hebestreit, P.; Melzig, M.F.; Fuchs, H. The saponin-mediated enhanced uptake of targeted saporin-based drugs is strongly dependent on the saponin structure (2006), Exp. Biol. Med., 231, 412-420.
[Geden 2007] Geden, S.E.; Gardner, R.A.; Fabbrini, M.S.; Ohashi, M.; Phanstiel Iv, O.; Teter, K. Lipopolyamine treatment increases the efficacy of intoxication with saporin and an anticancer saporin conjugate (2007), FEBS J., 274, 4825-4836.
[Bolognesi 2006] Bolognesi, A.; Polito, L.; Farini, V.; Bortolotti, M.; Tazzari, P.L.; Ratta, M.; Ravaioli, A.; Horenstein, A.L.; Stirpe, F.; Battelli, M.G.; Malavasi, F. CD38 as a target of IB4 mAb carrying saporin-S6: design of an immunotoxin for ex vivo depletion of hematological CD38+ neoplasia (2006), J. Biol. Regul. Homeost. Agents, 19, 145-152.
[McCluskey 2008] McCluskey, A.J.; Poon, G.M.; Bolewska-Pedyczak, E.; Srikumar, T.; Jeram, S.M.; Raught, B.; Gariepy, J. The catalytic subunit of Shiga-like toxin 1 interacts with ribosomal stalk proteins and is inhibited by their conserved C-terminal domain (2008), J. Mol. Biol., 378, 375-386.
[Baykal 2007] Baykal, U.; Tumer, N.E. The C-terminus of pokeweed antiviral protein has distinct roles in transport to the cytosol, ribosome depurination and cytotoxicity (2007), Plant J., 49, 995-1007.
[Mansouri 2006] Mansouri, S.; Nourollahzadeh, E.; Hudak, K.A. Pokeweed antiviral protein depurinates the sarcin/ricin loop of the rRNA prior to binding of aminoacyl-tRNA to the ribosomal A-site (2006), RNA, 12, 1683-1692.
[Zheng 2008] Zheng, J.; Cui, S.; Teel, L.D.; Zhao, S.; Singh, R.; OBrien, A.D.; Meng, J. Identification and characterization of Shiga toxin type 2 variants in Escherichia coli isolates from animals, food, and humans (2008), Appl. Environ. Microbiol., 74, 5645-5652.
[Quinones 2009] Quinones, B.; Massey, S.; Friedman, M.; Swimley, M.S.; Teter, K. Novel cell-based method to detect Shiga toxin 2 from Escherichia coli O157:H7 and inhibitors of toxin activity (2009), Appl. Environ. Microbiol., 75, 1410-1416.
[Baldwin 2009] Baldwin, A.E.; Khan, M.A.; Tumer, N.E.; Goss, D.J.; Friedland, D.E. Characterization of pokeweed antiviral protein binding to mRNA cap analogs: competition with nucleotides and enhancement by translation initiation factor iso4G (2009), Biochim. Biophys. Acta, 1789, 109-116.
[Waelchli 2009] Waelchli, S.; Aasheim, H.C.; Skanland, S.S.; Spilsberg, B.; Torgersen, M.L.; Rosendal, K.R.; Sandvig, K. Characterization of clathrin and Syk interaction upon Shiga toxin binding (2009), Cell. Signal., 21, 1161-1168.
[Shimizu 2009] Shimizu, T.; Ohta, Y.; Noda, M. Shiga toxin 2 is specifically released from bacterial cells by two different mechanisms (2009), Infect. Immun., 77, 2813-2823.
[Sikriwal 2008] Sikriwal, D.; Ghosh, P.; Batra, J.K. Ribosome inactivating protein saporin induces apoptosis through mitochondrial cascade, independent of translation inhibition (2008), Int. J. Biochem. Cell Biol., 40, 2880-2888.
[Bertholdo-Vargas 2009] Bertholdo-Vargas, L.R.; Martins, J.N.; Bordin, D.; Salvador, M.; Schafer, A.E.; Barros, N.M.; Barbieri, L.; Stirpe, F.; Carlini, C.R. Type 1 ribosome-inactivating proteins - entomotoxic, oxidative and genotoxic action on Anticarsia gemmatalis (Huebner) and Spodoptera frugiperda (J.E. Smith) (Lepidoptera: Noctuidae) (2009), J. Insect Physiol., 55, 51-58.
[Nagasawa 2008] Nagasawa, Y.; Fujii, K.; Yoshikawa, T.; Kobayashi, Y.; Kondo, T. Pokeweed antiviral protein region Gly209-Lys225 is critical for RNA N-glycosidase activity of the prokaryotic ribosome (2008), Phytochemistry, 69, 1653-1660.
[Guenhan 2008] Guenhan, E.; Swe, M.; Palazoglu, M.; Voss, J.C.; Chalupa, L.M. Expression and purification of cysteine introduced recombinant saporin (2008), Protein Expr. Purif., 58, 203-209.
[Melchior 2010] Melchior, W.B.; Tolleson, W.H. A functional quantitative polymerase chain reaction assay for ricin, Shiga toxin, and related ribosome-inactivating proteins (2010), Anal. Biochem., 396, 204-211.
[Sturm 2009b] Sturm, M.B.; Tyler, P.C.; Evans, G.B.; Schramm, V.L. Transition state analogues rescue ribosomes from saporin-L1 ribosome inactivating protein (2009), Biochemistry, 48, 9941-9948.
[Jeong 2010] Jeong, K.; Chapman-Bonofiglio, S.; Singh, P.; Lee, J.; Tzipori, S.; Sheoran, A. In vitro and in vivo protective efficacies of antibodies that neutralize the RNA N-glycosidase activity of Shiga toxin 2 (2010), BMC Immunol., 11, 16-24.
[Weng 2009] Weng, A.; Bachran, C.; Fuchs, H.; Krause, E.; Stephanowitz, H.; Melzig, M.F. Enhancement of saporin cytotoxicity by Gypsophila saponins - more than stimulation of endocytosis (2009), Chem. Biol. Interact., 181, 424-429.
[Landoni 2010] Landoni, V.I.; de Campos-Nebel, M.; Schierloh, P.; Calatayud, C.; Fernandez, G.C.; Ramos, M.V.; Rearte, B.; Palermo, M.S.; Isturiz, M.A. Shiga toxin 1-induced inflammatory response in lipopolysaccharide-sensitized astrocytes is mediated by endogenous tumor necrosis factor alpha (2010), Infect. Immun., 78, 1193-1201.
[Ho 2009] Ho, M.C.; Sturm, M.B.; Almo, S.C.; Schramm, V.L. Transition state analogues in structures of ricin and saporin ribosome-inactivating proteins (2009), Proc. Natl. Acad. Sci. USA, 106, 20276-20281.
[Arfilli 2010] Arfilli, V.; Carnicelli, D.; Rocchi, L.; Ricci, F.; Pagliaro, P.; Tazzari, P.L.; Brigotti, M. Shiga toxin 1 and ricin A chain bind to human polymorphonuclear leucocytes through a common receptor (2010), Biochem. J., 432, 173-180.
[Giansanti 2010] Giansanti, F.; Di Leandro, L.; Koutris, I.; Cialfi, A.; Benedetti, E.; Laurenti, G.; Pitari, G.; Ippoliti, R. Ricin and saporin: Plant enzymes for the research and the clinics (2010), Curr. Chem. Biol., 4, 99-107.
[Baskin 2010] Baskin, D.G.; Kim, F.; Gelling, R.W.; Russell, B.J.; Schwartz, M.W.; Morton, G.J.; Simhan, H.N.; Moralejo, D.H.; Blevins, J.E. A new oxytocin-saporin cytotoxin for lesioning oxytocin-receptive neurons in the rat hindbrain (2010), Endocrinology, 151, 4207-4213.
[Jandhyala 2010] Jandhyala, D.; Rogers, T.; Kane, A.; Paton, A.; Paton, J.; Thorpe, C. Shiga toxin 2 and flagellin from Shiga-toxigenic Escherichia coli superinduce interleukin-8 through synergistic effects on host stress-activated protein kinase activation (2010), Infect. Immun., 78, 2984-2994.
[Rasooly 2010] Rasooly, R.; Do, P.; Levin, C.; Friedman, M. Inhibition of Shiga Toxin 2 (Stx2) in apple juices and its resistance to pasteurization (2010), J. Food Sci., 75, M296-M301.
[Marshall 2011] Marshall, R.; D’Avila, F.; Di Cola, A.; Traini, R.; Spano, L.; Fabbrini, M.; Ceriotti, A. Signal peptide-regulated toxicity of a plant ribosome-inactivating protein during cell stress (2011), Plant J., 65, 218-229.
[Di 2011] Di, R.; Kyu, E.; Shete, V.; Saidasan, H.; Kahn, P.C.; Tumer, N.E. Identification of amino acids critical for the cytotoxicity of Shiga toxin 1 and 2 in Saccharomyces cerevisiae (2011), Toxicon, 57, 525-539.
[Quiros 2015] Quiros, P.; Martinez-Castillo, A.; Muniesa, M. Improving detection of Shiga toxin-producing Escherichia coli by molecular methods by reducing the interference of free Shiga toxin-encoding bacteriophages (2015), Appl. Environ. Microbiol., 81, 415-421.
[Harris 2012] Harris, S.M.; Yue, W.F.; Olsen, S.A.; Hu, J.; Means, W.J.; McCormick, R.J.; Du, M.; Zhu, M.J. Salt at concentrations relevant to meat processing enhances Shiga toxin 2 production in Escherichia coli O157:H7 (2012), Int. J. Food Microbiol., 159, 186-192.
[Lo 2013] Lo, N.C.; Turner, N.A.; Cruz, M.A.; Moake, J. Interaction of Shiga toxin with the A-domains and multimers of von Willebrand Factor (2013), J. Biol. Chem., 288, 33118-33123.
[Stirpe 2013] Stirpe, F. Ribosome-inactivating proteins: from toxins to useful proteins (2013), Toxicon, 67, 12-16.
[Weng 2018] Weng, A. A novel adenine-releasing assay for ribosome-inactivating proteins (2018), J. Chromatogr. B Analyt. Technol. Biomed. Life Sci., 1072, 300-304 .